# lin-18
Organism: Caenorhabditis elegans
Protein name: Inactive tyrosine-protein kinase RYK

Ligands in cell-cell communication lists:
- cwn-1 (Protein Wnt-1): listed by Armingol 2022; Wnt signaling; secreted; Wnt to Ryk/Derailed; literature supported
- cwn-2 (Protein Wnt-2): listed by Armingol 2022; Wnt signaling; secreted; Wnt to Ryk/Derailed; literature supported
- egl-20: listed by Armingol 2022; Wnt signaling; secreted; Wnt to Frizzled; literature supported
- lin-44 (Abnormal cell lineage protein 44): listed by Armingol 2022; Wnt signaling; secreted; Wnt to Ryk/Derailed; literature supported
- mom-2 (Protein mom-2): listed by Armingol 2022; Wnt signaling; secreted; Wnt to Ryk/Derailed; literature supported
- sfrp-1: listed by Armingol 2022; Wnt signaling; secreted; Represses activity of cwn-1 and cwn-2 to Ryk/Derailed; literature supported